Organism: Escherichia coli
Category: Protein Pathway / Gene Regulatory; Transport/Degradation; Cellular Response

Summary:
The manXYZ operon in E. coli contains three genes that encode for different components of the sugar phosphotransferase system (PTS system) enzyme II. This enzyme is involved specifcally in the transport of mannose. This operon can be activated by the cAMP-activated global transcriptional regulator CRP (CAP), which binds to a site upstream from the promoter. Because of its location, the promoter of this operon is considered a class II promoter, meaning that the binding site for CAP overlaps the site where RNA polymerase binds. The first gene in the operon, manX, encodes the PTS system mannose-specific EIIAB component protein with an A and B domain that are linked. The protein is a dimer in the cell, and is found in the inner membrane of the bacteria, as it is a protein that allows mannose to enter the cell. The second gene, manY, encodes the mannose permease IIC component, which is found in the cell's inner membrane as part of the permease complex. The protein products of manX and manY are required for lambda phage infection of the cell, as they likely form the pore that allows for its DNA to penetrate the cell. The final gene, manZ, encodes the mannose permease IID component. This protein is found in the cell's inner membrane along with the other two components, and is responsible for forming the transmembrane channel, along with the ManY protein.

Proteins:
DNA-directed RNA polymerase subunit beta (rpoB, P0A8V2); DNA-directed RNA polymerase subunit beta' (rpoC, P0A8T7); cAMP-activated global transcriptional regulator CRP (crp, P0ACJ8); RNA polymerase, sigma 70 (sigma D) factor (rpoD, P00579); DNA-directed RNA polymerase subunit alpha (rpoA, P0A7Z4)

Metabolites:
cAMP

Reactions and transport:
1. RNA polymerase sigma 70 (rpoC, rpoB, rpoA, rpoD) => RNA polymerase sigma 70 (rpoC, rpoB, rpoA, rpoD) (the change is not specified)
2. RNA polymerase sigma 70 (rpoC, rpoB, rpoA, rpoD) => Promoter + RNA polymerase sigma 70 (rpoC, rpoB, rpoA, rpoD)
3. cAMP + 2 cAMP-activated global transcriptional regulator CRP (crp) => CRP-cAMP DNA-binding transcriptional dual regulator (crp)

References:
PMID 1848637, PMID 15520470, PMID 8978616, PMID 2951378, PMID 9097040, PMID 9278503, PMID 6280141, PMID 6280140

Pathway: Operon: Mannose Uptake (SMP0002192, PW002260)